Reference proteome (part 3 of 6)
Organism: Homo sapiens
Source: UniProt keyword, keyword

Members (20325):
GSTA1, GSTA2, GSTA3, GSTA4, GSTA5, GSTCD, GSTK1, GSTM1, GSTM2, GSTM3, GSTM4, GSTM5, GSTO1, GSTO2, GSTP1, GSTT1, GSTT2, GSTT2B, GSTT4, GSTZ1, GSX1, GSX2, GTDC1, GTF2A1, GTF2A1L, GTF2A2, GTF2B, GTF2E1, GTF2E2, GTF2F1, GTF2F2, GTF2H1, GTF2H2, GTF2H2C, GTF2H3, GTF2H4, GTF2H5, GTF2I, GTF2IRD1, GTF2IRD2, GTF2IRD2B, GTF3A, GTF3C1, GTF3C2, GTF3C3, GTF3C4, GTF3C5, GTF3C6, GTPBP1, GTPBP10
GTPBP2, GTPBP3, GTPBP4, GTPBP6, GTPBP8, GTSCR1, GTSE1, GTSF1, GTSF1L, GUCA1A, GUCA1B, GUCA1C, GUCA2A, GUCA2B, GUCD1, GUCY1A1, GUCY1A2, GUCY1B1, GUCY1B2, GUCY2C, GUCY2D, GUCY2F, GUF1, GUK1, GULP1, GUSB, GUSBP1, GUSBP11, GVINP1, GVQW3, GXYLT1, GXYLT2, GYG1, GYG2, GYPA, GYPB, GYPC, GYPE, GYS1, GYS2, GZF1, GZMA, GZMB, GZMH, GZMK, GZMM, H1-0, H1-1, H1-10, H1-10-AS1
H1-2, H1-3, H1-4, H1-5, H1-6, H1-7, H1-8, H1-9P, H2AB1, H2AB3, H2AC1, H2AC12, H2AC14, H2AC15, H2AC18, H2AC20, H2AC21, H2AC25, H2AC4, H2AC6, H2AC7, H2AJ, H2AL3, H2AP, H2AX, H2AZ1, H2AZ2, H2BC1, H2BC11, H2BC12, H2BC12L, H2BC13, H2BC14, H2BC15, H2BC17, H2BC18, H2BC19P, H2BC20P, H2BC21, H2BC26, H2BC3, H2BC5, H2BC7, H2BC9, H2BK1, H2BN1, H2BW1, H2BW2, H3-3A, H3-4
H3-5, H3-7, H3C11, H3C15, H3Y1, H3Y2, H4C4, H4C7, H6PD, HAAO, HABP2, HABP4, HACD1, HACD2, HACD3, HACD4, HACE1, HACL1, HADH, HADHA, HADHB, HAGH, HAGHL, HAL, HAMP, HAND1, HAND2, HAO1, HAO2, HAP1, HAPLN1, HAPLN2, HAPLN3, HAPLN4, HAPSTR1, HAPSTR2, HARBI1, HARS1, HARS2, HAS1, HAS2, HAS3, HASPIN, HAT1, HAUS1, HAUS2, HAUS3, HAUS4, HAUS5, HAUS6
HAUS7, HAUS8, HAVCR1, HAVCR2, HAX1, HBA2, HBB, HBD, HBE1, HBEGF, HBG1, HBG2, HBM, HBP1, HBQ1, HBS1L, HBZ, HCAR1, HCAR2, HCAR3, HCCS, HCFC1, HCFC1R1, HCFC2, HCG22, HCK, HCLS1, HCN1, HCN2, HCN3, HCN4, HCP5, HCRT, HCRTR1, HCRTR2, HCST, HDAC1, HDAC10, HDAC11, HDAC2, HDAC3, HDAC4, HDAC5, HDAC6, HDAC7, HDAC8, HDAC9, HDC, HDDC2, HDDC3
HDGF, HDGFL1, HDGFL2, HDGFL3, HDHD2, HDHD3, HDHD5, HDLBP, HDX, HEATR1, HEATR3, HEATR4, HEATR5A, HEATR5B, HEATR6, HEATR9, HEBP1, HEBP2, HECA, HECTD1, HECTD2, HECTD3, HECTD4, HECW1, HECW2, HEG1, HELB, HELLS, HELQ, HELT, HELZ, HELZ2, HEMGN, HEMK1, HEMK2, HENMT1, HEPACAM, HEPACAM2, HEPH, HEPHL1, HEPN1, HERC1, HERC2, HERC2P3, HERC3, HERC4, HERC5, HERC6, HERPUD1, HERPUD2
HERV-K104, HERVK, HES1, HES2, HES3, HES4, HES5, HES6, HES7, HESX1, HEXA, HEXA-AS1, HEXB, HEXD, HEXIM1, HEXIM2, HEY1, HEY2, HEYL, HFE, HFM1, HGD, HGF, HGFAC, HGH1, HGS, HGSNAT, HHAT, HHATL, HHEX, HHIP, HHIPL1, HHIPL2, HHLA1, HHLA2, HIBADH, HIBCH, HIC1, HIC2, HID1, HIDE1, HIF1A, HIF1AN, HIF3A, HIGD1A, HIGD1B, HIGD1C, HIGD2A, HIGD2B, HIKESHI
HILPDA, HINFP, HINT1, HINT2, HINT3, HIP1, HIP1R, HIPK1, HIPK2, HIPK3, HIPK4, HIRA, HIRIP3, HIVEP1, HIVEP2, HIVEP3, HJURP, HJV, HK1, HK2, HK3, HKDC1, HLA-A, HLA-B, HLA-C, HLA-DMA, HLA-DMB, HLA-DOA, HLA-DOB, HLA-DPA1, HLA-DPB1, HLA-DQA1, HLA-DQA2, HLA-DQB1, HLA-DQB2, HLA-DRA, HLA-DRB1, HLA-DRB3, HLA-DRB4, HLA-DRB5, HLA-E, HLA-F, HLA-G, HLA-H, HLCS, HLF, HLTF, HLX, HM13, HMBOX1
HMBS, HMCES, HMCN1, HMCN2, HMG20A, HMG20B, HMGA1, HMGA2, HMGB1, HMGB1P1, HMGB2, HMGB3, HMGB4, HMGCL, HMGCLL1, HMGCR, HMGCS1, HMGCS2, HMGN1, HMGN2, HMGN2P46, HMGN3, HMGN4, HMGN5, HMGXB3, HMGXB4, HMHB1, HMMR, HMOX1, HMOX2, HMSD, HMX1, HMX2, HMX3, HNF1A, HNF1B, HNF4A, HNF4G, HNMT, HNRNPA0, HNRNPA1, HNRNPA1L2, HNRNPA1L3, HNRNPA2B1, HNRNPA3, HNRNPAB, HNRNPC, HNRNPCL1, HNRNPCL2, HNRNPCL3
HNRNPCL4, HNRNPD, HNRNPDL, HNRNPF, HNRNPH1, HNRNPH2, HNRNPH3, HNRNPK, HNRNPL, HNRNPLL, HNRNPM, HNRNPR, HNRNPU, HNRNPUL1, HNRNPUL2, HOATZ, HOGA1, HOMER1, HOMER2, HOMER3, HOMEZ, HOOK1, HOOK2, HOOK3, HOPX, HORMAD1, HORMAD2, HOXA1, HOXA10, HOXA11, HOXA13, HOXA2, HOXA3, HOXA4, HOXA5, HOXA6, HOXA7, HOXA9, HOXB-AS3, HOXB1, HOXB13, HOXB2, HOXB3, HOXB4, HOXB5, HOXB6, HOXB7, HOXB8, HOXB9, HOXC10
HOXC11, HOXC12, HOXC13, HOXC4, HOXC5, HOXC6, HOXC8, HOXC9, HOXD1, HOXD10, HOXD11, HOXD12, HOXD13, HOXD3, HOXD4, HOXD8, HOXD9, HP, HP1BP3, HPCA, HPCAL1, HPCAL4, HPD, HPDL, HPF1, HPGD, HPGDS, HPN, HPR, HPRT1, HPS1, HPS3, HPS4, HPS5, HPS6, HPSE, HPSE2, HPX, HR, HRAS, HRC, HRCT1, HRES1, HRG, HRH1, HRH2, HRH3, HRH4, HRK, HRNR
HROB, HRURF, HS1BP3, HS2ST1, HS3ST1, HS3ST2, HS3ST3A1, HS3ST3B1, HS3ST4, HS3ST5, HS3ST6, HS6ST1, HS6ST2, HS6ST3, HSBP1, HSBP1L1, HSCB, HSD11B1, HSD11B1L, HSD11B2, HSD17B1, HSD17B10, HSD17B11, HSD17B12, HSD17B13, HSD17B14, HSD17B2, HSD17B3, HSD17B4, HSD17B6, HSD17B7, HSD17B8, HSD3B1, HSD3B2, HSD3B7, HSDL1, HSDL2, HSF1, HSF2, HSF2BP, HSF4, HSF5, HSFX2, HSFX3, HSFX4, HSFY2, HSH2D, HSP90AA1, HSP90AA2P, HSP90AA4P
HSP90AA5P, HSP90AB1, HSP90AB2P, HSP90AB3P, HSP90AB4P, HSP90B1, HSP90B2P, HSPA12A, HSPA12B, HSPA13, HSPA14, HSPA1A, HSPA1B, HSPA1L, HSPA2, HSPA4, HSPA4L, HSPA5, HSPA6, HSPA7, HSPA8, HSPA9, HSPB1, HSPB2, HSPB3, HSPB6, HSPB7, HSPB8, HSPB9, HSPBAP1, HSPBP1, HSPD1, HSPE1, HSPG2, HSPH1, HTATIP2, HTATSF1, HTD2, HTN1, HTN3, HTR1A, HTR1B, HTR1D, HTR1E, HTR1F, HTR2A, HTR2B, HTR2C, HTR3A, HTR3B
HTR3C, HTR3D, HTR3E, HTR4, HTR5A, HTR6, HTR7, HTRA1, HTRA2, HTRA3, HTRA4, HTT, HUNK, HUS1, HUS1B, HUWE1, HVCN1, HYAL1, HYAL2, HYAL3, HYAL4, HYCC1, HYCC2, HYDIN, HYI, HYKK, HYLS1, HYOU1, HYPK, IAH1, IAPP, IARS1, IARS2, IBA57, IBA57-DT, IBSP, IBTK, ICA1, ICA1L, ICAM1, ICAM2, ICAM3, ICAM4, ICAM5, ICE1, ICE2, ICMT, ICOS, ICOSLG, ID1
ID2, ID2B, ID3, ID4, IDE, IDH1, IDH2, IDH3A, IDH3B, IDH3G, IDI1, IDI2, IDI2-AS1, IDNK, IDO1, IDO2, IDS, IDUA, IER2, IER3, IER3IP1, IER5, IER5L, IFFO1, IFFO2, IFI16, IFI27, IFI27L1, IFI27L2, IFI30, IFI35, IFI44, IFI44L, IFI6, IFIH1, IFIT1, IFIT1B, IFIT2, IFIT3, IFIT5, IFITM1, IFITM10, IFITM2, IFITM3, IFITM5, IFNA10, IFNA13, IFNA14, IFNA16, IFNA17
IFNA2, IFNA21, IFNA4, IFNA5, IFNA6, IFNA7, IFNA8, IFNAR1, IFNAR2, IFNB1, IFNE, IFNG, IFNGR1, IFNGR2, IFNK, IFNL1, IFNL2, IFNL3, IFNL4, IFNLR1, IFNW1, IFRD1, IFRD2, IFT122, IFT140, IFT172, IFT20, IFT22, IFT25, IFT27, IFT43, IFT46, IFT52, IFT56, IFT57, IFT70A, IFT70B, IFT74, IFT80, IFT81, IFT88, IFTAP, IGBP1, IGBP1C, IGDCC3, IGDCC4, IGF1, IGF1R, IGF2, IGF2-AS
IGF2BP1, IGF2BP2, IGF2BP2-AS1, IGF2BP3, IGF2R, IGFALS, IGFBP1, IGFBP2, IGFBP3, IGFBP4, IGFBP5, IGFBP6, IGFBP7, IGFBPL1, IGFL1, IGFL2, IGFL3, IGFL4, IGFLR1, IGFN1, IGHA1, IGHA2, IGHD, IGHD1-1, IGHE, IGHG1, IGHG2, IGHG3, IGHG4, IGHJ1, IGHM, IGHMBP2, IGHV1-18, IGHV1-2, IGHV1-24, IGHV1-3, IGHV1-38-4, IGHV1-45, IGHV1-46, IGHV1-58, IGHV1-69, IGHV1-69-2, IGHV1-69D, IGHV1-8, IGHV2-26, IGHV2-5, IGHV2-70, IGHV2-70D, IGHV3-11, IGHV3-13
IGHV3-15, IGHV3-16, IGHV3-20, IGHV3-21, IGHV3-23, IGHV3-30, IGHV3-30-3, IGHV3-30-5, IGHV3-33, IGHV3-35, IGHV3-38, IGHV3-38-3, IGHV3-43, IGHV3-43D, IGHV3-48, IGHV3-49, IGHV3-53, IGHV3-64, IGHV3-64D, IGHV3-66, IGHV3-7, IGHV3-72, IGHV3-73, IGHV3-74, IGHV3-9, IGHV4-28, IGHV4-30-2, IGHV4-30-4, IGHV4-31, IGHV4-34, IGHV4-38-2, IGHV4-39, IGHV4-4, IGHV4-59, IGHV4-61, IGHV5-10-1, IGHV5-51, IGHV6-1, IGHV7-4-1, IGHV7-81, IGHV8-51-1, IGIP, IGKC, IGKJ1, IGKV1-12, IGKV1-13, IGKV1-16, IGKV1-17, IGKV1-27, IGKV1-33
IGKV1-37, IGKV1-39, IGKV1-5, IGKV1-6, IGKV1-8, IGKV1-9, IGKV1D-12, IGKV1D-13, IGKV1D-16, IGKV1D-17, IGKV1D-33, IGKV1D-37, IGKV1D-39, IGKV1D-42, IGKV1D-43, IGKV1D-8, IGKV2-24, IGKV2-28, IGKV2-29, IGKV2-30, IGKV2-40, IGKV2D-24, IGKV2D-26, IGKV2D-28, IGKV2D-29, IGKV2D-30, IGKV2D-40, IGKV3-11, IGKV3-15, IGKV3-20, IGKV3-7, IGKV3D-11, IGKV3D-15, IGKV3D-20, IGKV3D-7, IGKV4-1, IGKV5-2, IGKV6-21, IGKV6D-21, IGKV6D-41, IGLC1, IGLC2, IGLC3, IGLC6, IGLC7, IGLJ1, IGLL1, IGLL5, IGLON5, IGLV1-36
IGLV1-40, IGLV1-44, IGLV1-47, IGLV1-50, IGLV1-51, IGLV10-54, IGLV11-55, IGLV2-11, IGLV2-14, IGLV2-18, IGLV2-23, IGLV2-33, IGLV2-8, IGLV3-1, IGLV3-10, IGLV3-12, IGLV3-16, IGLV3-19, IGLV3-21, IGLV3-22, IGLV3-25, IGLV3-27, IGLV3-32, IGLV3-9, IGLV4-3, IGLV4-60, IGLV4-69, IGLV5-37, IGLV5-39, IGLV5-45, IGLV5-48, IGLV5-52, IGLV6-57, IGLV7-43, IGLV7-46, IGLV8-61, IGLV9-49, IGSF1, IGSF10, IGSF11, IGSF21, IGSF22, IGSF23, IGSF3, IGSF5, IGSF6, IGSF8, IGSF9, IGSF9B, IHH
IHO1, IK, IKBIP, IKBKB, IKBKE, IKBKE-AS1, IKBKG, IKZF1, IKZF2, IKZF3, IKZF4, IKZF5, IL10, IL10RA, IL10RB, IL11, IL11RA, IL12A, IL12B, IL12RB1, IL12RB2, IL13, IL13RA1, IL13RA2, IL15, IL15RA, IL16, IL17A, IL17B, IL17C, IL17D, IL17F, IL17RA, IL17RB, IL17RC, IL17RD, IL17RE, IL17REL, IL18, IL18BP, IL18R1, IL18RAP, IL19, IL1A, IL1B, IL1F10, IL1R1, IL1R2, IL1RAP, IL1RAPL1
IL1RAPL2, IL1RL1, IL1RL2, IL1RN, IL2, IL20, IL20RA, IL20RB, IL21, IL21R, IL22, IL22RA1, IL22RA2, IL23A, IL23R, IL24, IL25, IL26, IL27, IL27RA, IL2RA, IL2RB, IL2RG, IL3, IL31, IL31RA, IL32, IL33, IL34, IL36A, IL36B, IL36G, IL36RN, IL37, IL3RA, IL4, IL4I1, IL4R, IL5, IL5RA, IL6, IL6R, IL6ST, IL7, IL7R, IL9, IL9R, ILDR1, ILDR2, ILF2
ILF3, ILK, ILKAP, ILRUN, ILVBL, IMMP1L, IMMP2L, IMMT, IMP3, IMP4, IMPA1, IMPA2, IMPACT, IMPDH1, IMPDH2, IMPG1, IMPG2, IMUP, INA, INAFM1, INAFM2, INAVA, INCA1, INCENP, INE1, INF2, ING1, ING2, ING3, ING4, ING5, INHA, INHBA, INHBB, INHBC, INHBE, INIP, INKA1, INKA2, INMT, INO80, INO80B, INO80C, INO80D, INO80E, INPP1, INPP4A, INPP4B, INPP5A, INPP5B
INPP5D, INPP5E, INPP5F, INPP5J, INPP5K, INPPL1, INS, INS-IGF2, INSC, INSIG1, INSIG2, INSL3, INSL4, INSL5, INSL6, INSM1, INSM2, INSR, INSRR, INSYN1, INSYN2A, INSYN2B, INTS1, INTS10, INTS11, INTS12, INTS13, INTS14, INTS15, INTS2, INTS3, INTS4, INTS5, INTS6, INTS6L, INTS7, INTS8, INTS9, INTU, INVS, IP6K1, IP6K2, IP6K3, IPCEF1, IPMK, IPO11, IPO13, IPO4, IPO5, IPO7
IPO8, IPO9, IPP, IPPK, IQANK1, IQCA1, IQCA1L, IQCB1, IQCC, IQCD, IQCE, IQCF1, IQCF2, IQCF3, IQCF5, IQCF6, IQCG, IQCH, IQCJ, IQCJ-SCHIP1, IQCK, IQCM, IQCN, IQGAP1, IQGAP2, IQGAP3, IQSEC1, IQSEC2, IQSEC3, IQUB, IRAG1, IRAG2, IRAK1, IRAK1BP1, IRAK2, IRAK3, IRAK4, IREB2, IRF1, IRF2, IRF2BP1, IRF2BP2, IRF2BPL, IRF3, IRF4, IRF5, IRF6, IRF7, IRF8, IRF9
IRGC, IRGM, IRGQ, IRS1, IRS2, IRS4, IRX1, IRX2, IRX2-DT, IRX3, IRX4, IRX5, IRX6, ISCA1, ISCA2, ISCU, ISG15, ISG20, ISG20L2, ISL1, ISL2, ISLR, ISLR2, ISM1, ISM2, ISOC1, ISOC2, IST1, ISX, ISY1, ISYNA1, ITCH, ITFG1, ITFG2, ITGA1, ITGA10, ITGA11, ITGA2, ITGA2B, ITGA3, ITGA4, ITGA5, ITGA6, ITGA7, ITGA8, ITGA9, ITGAD, ITGAE, ITGAL, ITGAM
ITGAV, ITGAX, ITGB1, ITGB1BP1, ITGB1BP2, ITGB2, ITGB3, ITGB3BP, ITGB4, ITGB5, ITGB6, ITGB7, ITGB8, ITGBL1, ITIH1, ITIH2, ITIH3, ITIH4, ITIH5, ITIH6, ITK, ITLN1, ITLN2, ITM2A, ITM2B, ITM2C, ITPA, ITPK1, ITPKA, ITPKB, ITPKC, ITPR1, ITPR2, ITPR3, ITPRID1, ITPRID2, ITPRIP, ITPRIPL1, ITPRIPL2, ITSN1, ITSN2, IVD, IVL, IVNS1ABP, IWS1, IYD, IZUMO1, IZUMO1R, IZUMO2, IZUMO3
IZUMO4, InSet4-G, JADE1, JADE2, JADE3, JAG1, JAG2, JAGN1, JAK1, JAK2, JAK3, JAKMIP1, JAKMIP2, JAKMIP3, JAM2, JAM3, JAML, JARID2, JAZF1, JCAD, JCHAIN, JDP2, JHY, JKAMP, JMJD1C, JMJD4, JMJD6, JMJD7, JMJD8, JMY, JOSD1, JOSD2, JPH1, JPH2, JPH3, JPH4, JPT1, JPT2, JRK, JRKL, JSRP1, JTB, JUN, JUNB, JUND, JUP, KAAG1, KALRN, KANK1, KANK2
KANK3, KANK4, KANSL1, KANSL1L, KANSL2, KANSL3, KANTR, KARS1, KASH5, KAT14, KAT2A, KAT2B, KAT5, KAT6A, KAT6B, KAT7, KAT8, KATNA1, KATNAL1, KATNAL2, KATNB1, KATNBL1, KATNIP, KAZALD1, KAZN, KBTBD11, KBTBD12, KBTBD13, KBTBD2, KBTBD3, KBTBD4, KBTBD6, KBTBD7, KBTBD8, KCMF1, KCNA1, KCNA10, KCNA2, KCNA3, KCNA4, KCNA5, KCNA6, KCNA7, KCNAB1, KCNAB2, KCNAB3, KCNB1, KCNB2, KCNC1, KCNC2
KCNC3, KCNC4, KCND1, KCND2, KCND3, KCNE1, KCNE2, KCNE3, KCNE4, KCNE5, KCNF1, KCNG1, KCNG2, KCNG3, KCNG4, KCNH1, KCNH2, KCNH3, KCNH4, KCNH5, KCNH6, KCNH7, KCNH8, KCNIP1, KCNIP2, KCNIP3, KCNIP4, KCNJ1, KCNJ10, KCNJ11, KCNJ12, KCNJ13, KCNJ14, KCNJ15, KCNJ16, KCNJ18, KCNJ2, KCNJ3, KCNJ4, KCNJ5, KCNJ5-AS1, KCNJ6, KCNJ8, KCNJ9, KCNK1, KCNK10, KCNK12, KCNK13, KCNK15, KCNK16
KCNK17, KCNK18, KCNK2, KCNK3, KCNK4, KCNK5, KCNK6, KCNK7, KCNK9, KCNMA1, KCNMB1, KCNMB2, KCNMB3, KCNMB4, KCNN1, KCNN2, KCNN3, KCNN4, KCNQ1, KCNQ1DN, KCNQ2, KCNQ3, KCNQ4, KCNQ5, KCNRG, KCNS1, KCNS2, KCNS3, KCNT1, KCNT2, KCNU1, KCNV1, KCNV2, KCP, KCT2, KCTD1, KCTD10, KCTD11, KCTD12, KCTD13, KCTD14, KCTD15, KCTD16, KCTD17, KCTD18, KCTD19, KCTD2, KCTD20, KCTD21, KCTD3
KCTD4, KCTD5, KCTD6, KCTD7, KCTD8, KCTD9, KDELR1, KDELR2, KDELR3, KDF1, KDM1A, KDM1B, KDM2A, KDM2B, KDM3A, KDM3B, KDM4A, KDM4B, KDM4C, KDM4D, KDM4E, KDM4F, KDM5A, KDM5B, KDM5C, KDM5D, KDM6A, KDM6B, KDM7A, KDM8, KDR, KDSR, KEAP1, KEL, KERA, KGD4, KHDC1, KHDC1L, KHDC3L, KHDC4, KHDRBS1, KHDRBS2, KHDRBS3, KHK, KHNYN, KHSRP, KIAA0040, KIAA0087, KIAA0232, KIAA0319
KIAA0319L, KIAA0408, KIAA0513, KIAA0586, KIAA0753, KIAA0825, KIAA0930, KIAA1143, KIAA1191, KIAA1210, KIAA1217, KIAA1328, KIAA1549, KIAA1549L, KIAA1586, KIAA1614, KIAA1671, KIAA1755, KIAA1958, KIAA2012, KIAA2013, KICS2, KIDINS220, KIF11, KIF12, KIF13A, KIF13B, KIF14, KIF15, KIF16B, KIF17, KIF18A, KIF18B, KIF19, KIF1A, KIF1B, KIF1C, KIF20A, KIF20B, KIF21A, KIF21B, KIF22, KIF23, KIF24, KIF25, KIF25-AS1, KIF26A, KIF26B, KIF27, KIF28P
KIF2A, KIF2B, KIF2C, KIF3A, KIF3B, KIF3C, KIF4A, KIF4B, KIF5A, KIF5B, KIF5C, KIF6, KIF7, KIF9, KIFAP3, KIFBP, KIFC1, KIFC2, KIFC3, KIN, KIR2DL1, KIR2DL2, KIR2DL3, KIR2DL4, KIR2DL5A, KIR2DL5B, KIR2DS1, KIR2DS2, KIR2DS3, KIR2DS4, KIR2DS5, KIR3DL1, KIR3DL2, KIR3DL3, KIR3DS1, KIR3DX1, KIRREL1, KIRREL2, KIRREL3, KIRREL3-AS3, KISS1, KISS1R, KIT, KITLG, KIZ, KL, KLB, KLC1, KLC2, KLC3
KLC4, KLF1, KLF10, KLF11, KLF12, KLF13, KLF14, KLF15, KLF16, KLF17, KLF18, KLF2, KLF3, KLF4, KLF5, KLF6, KLF7, KLF8, KLF9, KLHDC1, KLHDC10, KLHDC2, KLHDC3, KLHDC4, KLHDC7A, KLHDC7B, KLHDC8A, KLHDC8B, KLHDC9, KLHL1, KLHL10, KLHL11, KLHL12, KLHL13, KLHL14, KLHL15, KLHL17, KLHL18, KLHL2, KLHL20, KLHL21, KLHL22, KLHL23, KLHL24, KLHL25, KLHL26, KLHL28, KLHL29, KLHL3, KLHL30
KLHL30-AS1, KLHL31, KLHL32, KLHL33, KLHL34, KLHL35, KLHL36, KLHL38, KLHL4, KLHL40, KLHL41, KLHL42, KLHL5, KLHL6, KLHL7, KLHL8, KLHL9, KLK1, KLK10, KLK11, KLK12, KLK13, KLK14, KLK15, KLK2, KLK3, KLK4, KLK5, KLK6, KLK7, KLK8, KLK9, KLKB1, KLKP1, KLLN, KLRB1, KLRC1, KLRC2, KLRC3, KLRC4, KLRD1, KLRF1, KLRF2, KLRG1, KLRG2, KLRK1, KMO, KMT2A, KMT2B, KMT2C
KMT2D, KMT2E, KMT5A, KMT5B, KMT5C, KNCN, KNDC1, KNG1, KNL1, KNOP1, KNSTRN, KNTC1, KPLCE, KPNA1, KPNA2, KPNA3, KPNA4, KPNA5, KPNA6, KPNA7, KPNB1, KPRP, KPTN, KRAS, KRBA1, KRBA2, KRBOX1, KRBOX4, KRBOX5, KRCC1, KREMEN1, KREMEN2, KRI1, KRIT1, KRR1, KRT1, KRT10, KRT10-AS1, KRT12, KRT13, KRT14, KRT15, KRT16, KRT17, KRT18, KRT19, KRT2, KRT20, KRT222, KRT23
KRT24, KRT25, KRT26, KRT27, KRT28, KRT3, KRT31, KRT32, KRT33A, KRT33B, KRT34, KRT35, KRT36, KRT37, KRT38, KRT39, KRT4, KRT40, KRT5, KRT6A, KRT6B, KRT6C, KRT7, KRT71, KRT72, KRT73, KRT74, KRT75, KRT76, KRT77, KRT78, KRT79, KRT8, KRT80, KRT81, KRT82, KRT83, KRT84, KRT85, KRT86, KRT87P, KRT9, KRTAP1-1, KRTAP1-3, KRTAP1-4, KRTAP1-5, KRTAP10-1, KRTAP10-10, KRTAP10-11, KRTAP10-12
KRTAP10-2, KRTAP10-3, KRTAP10-4, KRTAP10-5, KRTAP10-6, KRTAP10-7, KRTAP10-8, KRTAP10-9, KRTAP11-1, KRTAP12-1, KRTAP12-2, KRTAP12-3, KRTAP12-4, KRTAP13-1, KRTAP13-2, KRTAP13-3, KRTAP13-4, KRTAP15-1, KRTAP16-1, KRTAP17-1, KRTAP19-1, KRTAP19-2, KRTAP19-3, KRTAP19-4, KRTAP19-5, KRTAP19-6, KRTAP19-7, KRTAP19-8, KRTAP2-1, KRTAP2-2, KRTAP2-3, KRTAP2-4, KRTAP20-1, KRTAP20-2, KRTAP20-3, KRTAP20-4, KRTAP21-1, KRTAP21-2, KRTAP21-3, KRTAP22-1, KRTAP22-2, KRTAP23-1, KRTAP24-1, KRTAP25-1, KRTAP26-1, KRTAP27-1, KRTAP29-1, KRTAP3-1, KRTAP3-2, KRTAP3-3
KRTAP4-1, KRTAP4-11, KRTAP4-12, KRTAP4-16, KRTAP4-2, KRTAP4-3, KRTAP4-4, KRTAP4-5, KRTAP4-6, KRTAP4-7, KRTAP4-8, KRTAP4-9, KRTAP5-1, KRTAP5-10, KRTAP5-11, KRTAP5-2, KRTAP5-3, KRTAP5-4, KRTAP5-5, KRTAP5-6, KRTAP5-7, KRTAP5-8, KRTAP5-9, KRTAP6-1, KRTAP6-2, KRTAP6-3, KRTAP7-1, KRTAP8-1, KRTAP9-1, KRTAP9-2, KRTAP9-3, KRTAP9-4, KRTAP9-6, KRTAP9-7, KRTAP9-8, KRTAP9-9, KRTCAP2, KRTCAP3, KRTDAP, KSR1, KSR2, KTI12, KTN1, KTN1-AS1, KXD1, KY, KYAT1, KYAT3, KYNU, L1CAM
L1RE1, L1TD1, L2HGDH, L3HYPDH, L3MBTL1, L3MBTL2, L3MBTL3, L3MBTL4, LACC1, LACRT, LACTB, LACTB2, LACTBL1, LAD1, LAG3, LAGE3, LAIR1, LAIR2, LALBA, LAMA1, LAMA2, LAMA3, LAMA4, LAMA5, LAMB1, LAMB2, LAMB3, LAMB4, LAMC1, LAMC2, LAMC3, LAMP1, LAMP2, LAMP3, LAMP5, LAMTOR1, LAMTOR2, LAMTOR3, LAMTOR4, LAMTOR5, LANCL1, LANCL2, LANCL3, LAP3, LAPTM4A, LAPTM4B, LAPTM5, LARGE1, LARGE2, LARP1
LARP1B, LARP4, LARP4B, LARP6, LARP7, LARS1, LARS2, LAS1L, LAS2, LASP1, LASP1NB, LAT, LAT2, LATS1, LATS2, LAX1, LAYN, LBH, LBHD1, LBHD2, LBP, LBR, LBX1, LBX2, LCA10, LCA5, LCA5L, LCAT, LCE1A, LCE1B, LCE1C, LCE1D, LCE1E, LCE1F, LCE2A, LCE2B, LCE2C, LCE2D, LCE3A, LCE3B, LCE3C, LCE3D, LCE3E, LCE4A, LCE5A, LCE6A, LCE7A, LCK, LCLAT1, LCMT1
LCMT2, LCN1, LCN10, LCN12, LCN15, LCN1P1, LCN2, LCN6, LCN8, LCN9, LCNL1, LCOR, LCORL, LCP1, LCP2, LCT, LCTL, LDAF1, LDAH, LDB1, LDB2, LDB3, LDHA, LDHAL6A, LDHAL6B, LDHB, LDHC, LDHD, LDLR, LDLRAD1, LDLRAD2, LDLRAD3, LDLRAD4, LDLRAP1, LDOC1, LEAP2, LECT2, LEF1, LEFTY1, LEFTY2, LEG1, LEKR1, LELP1, LEMD1, LEMD2, LEMD3, LENEP, LENG1, LENG8, LENG9
LEO1, LEP, LEPR, LEPROT, LEPROTL1, LETM1, LETM2, LETMD1, LEUTX, LFNG, LGALS1, LGALS12, LGALS13, LGALS14, LGALS16, LGALS2, LGALS3, LGALS3BP, LGALS4, LGALS7B, LGALS8, LGALS9, LGALS9B, LGALS9C, LGALSL, LGI1, LGI2, LGI3, LGI4, LGMN, LGR4, LGR5, LGR6, LGSN, LHB, LHCGR, LHFPL1, LHFPL2, LHFPL3, LHFPL4, LHFPL5, LHFPL6, LHFPL7, LHPP, LHX1, LHX2, LHX3, LHX4, LHX5, LHX6
LHX8, LHX9, LIAS, LIAT1, LIF, LIFR, LIG1, LIG3, LIG4, LILRA1, LILRA2, LILRA3, LILRA4, LILRA5, LILRA6, LILRB1, LILRB2, LILRB3, LILRB4, LILRB5, LIM2, LIMA1, LIMCH1, LIMD1, LIMD2, LIME1, LIMK1, LIMK2, LIMS1, LIMS2, LIMS3, LIMS4, LIN28A, LIN28B, LIN37, LIN52, LIN54, LIN7A, LIN7B, LIN7C, LIN9, LINC-PINT, LINC00052, LINC00114, LINC00158, LINC00173, LINC00208, LINC00242, LINC00269, LINC00299
LINC00301, LINC00303, LINC00304, LINC00305, LINC00308, LINC00310, LINC00311, LINC00312, LINC00313, LINC00315, LINC00322, LINC00336, LINC00469, LINC00470, LINC00471, LINC00472, LINC00473, LINC00474, LINC00477, LINC00479, LINC00482, LINC00518, LINC00523, LINC00526, LINC00528, LINC00574, LINC00575, LINC00587, LINC00588, LINC00596, LINC00597, LINC00612, LINC00615, LINC00696, LINC00862, LINC00869, LINC01356, LINC01387, LINC01465, LINC01545, LINC01546, LINC01547, LINC01548, LINC01549, LINC01551, LINC01553, LINC01554, LINC01555, LINC01556, LINC01559
LINC01560, LINC01561, LINC01565, LINC01587, LINC01590, LINC01599, LINC01600, LINC01619, LINC02693, LINC02694, LINC02872, LINC02875, LINC02877, LINC02881, LINC02898, LINC02901, LINC02902, LINC02906, LINC02908, LINC02912, LINC02913, LINC02914, LINC02915, LINC03040, LINC03041, LINC03042, LINC03043, LINC03122, LINGO1, LINGO2, LINGO3, LINGO4, LINS1, LIPA, LIPC, LIPE, LIPF, LIPG, LIPH, LIPI, LIPJ, LIPK, LIPM, LIPN, LIPT1, LIPT2, LITAF, LITAFD, LIX1, LIX1L
LKAAEAR1, LLCFC1, LLGL1, LLGL2, LLPH, LMAN1, LMAN1L, LMAN2, LMAN2L, LMBR1, LMBR1L, LMBRD1, LMBRD2, LMCD1, LMF1, LMF2, LMLN, LMNA, LMNB1, LMNB2, LMNTD1, LMNTD2, LMO1, LMO2, LMO3, LMO4, LMO7, LMO7DN, LMOD1, LMOD2, LMOD3, LMTK2, LMTK3, LMX1A, LMX1B, LNP1, LNPEP, LNPK, LNX1, LNX2, LONP1, LONP2, LONRF1, LONRF2, LONRF3, LORICRIN, LOX, LOXHD1, LOXL1, LOXL2
LOXL3, LOXL4, LPA, LPAL2, LPAR1, LPAR2, LPAR3, LPAR4, LPAR5, LPAR6, LPCAT1, LPCAT2, LPCAT3, LPCAT4, LPGAT1, LPIN1, LPIN2, LPIN3, LPL, LPO, LPP, LPXN, LRAT, LRATD1, LRATD2, LRBA, LRCH1, LRCH2, LRCH3, LRCH4, LRCOL1, LRFN1, LRFN2, LRFN3, LRFN4, LRFN5, LRG1, LRGUK, LRIF1, LRIG1, LRIG2, LRIG3, LRIT1, LRIT2, LRIT3, LRMDA, LRP1, LRP10, LRP11, LRP12
LRP1B, LRP2, LRP2BP, LRP3, LRP4, LRP5, LRP5L, LRP6, LRP8, LRPAP1, LRPPRC, LRR1, LRRC1, LRRC10, LRRC10B, LRRC14, LRRC14B, LRRC15, LRRC17, LRRC18, LRRC19, LRRC2, LRRC20, LRRC23, LRRC24, LRRC25, LRRC26, LRRC27, LRRC28, LRRC3, LRRC30, LRRC31, LRRC32, LRRC34, LRRC36, LRRC37A, LRRC37A2, LRRC37A3, LRRC37A5P, LRRC37B, LRRC38, LRRC39, LRRC3B, LRRC3C, LRRC4, LRRC40, LRRC41, LRRC42, LRRC43, LRRC45
LRRC46, LRRC47, LRRC49, LRRC4B, LRRC4C, LRRC51, LRRC52, LRRC53, LRRC55, LRRC56, LRRC57, LRRC58, LRRC59, LRRC61, LRRC63, LRRC66, LRRC69, LRRC7, LRRC70, LRRC71, LRRC72, LRRC73, LRRC74A, LRRC74B, LRRC75A, LRRC75B, LRRC8A, LRRC8B, LRRC8C, LRRC8D, LRRC8E, LRRC9, LRRCC1, LRRD1, LRRFIP1, LRRFIP2, LRRIQ1, LRRIQ3, LRRIQ4, LRRK1, LRRK2, LRRN1, LRRN2, LRRN3, LRRN4, LRRN4CL, LRRTM1, LRRTM2, LRRTM3, LRRTM4
LRSAM1, LRTM1, LRTM2, LRWD1, LSAMP, LSG1, LSM1, LSM10, LSM11, LSM12, LSM14A, LSM14B, LSM2, LSM3, LSM4, LSM5, LSM6, LSM7, LSM8, LSMEM1, LSMEM2, LSP1, LSR, LSS, LST1, LTA, LTA4H, LTB, LTB4R, LTB4R2, LTBP1, LTBP2, LTBP3, LTBP4, LTBR, LTC4S, LTF, LTK, LTN1, LTO1, LTV1, LUC7L, LUC7L2, LUC7L3, LUM, LURAP1, LURAP1L, LUZP1, LUZP2, LUZP4
LUZP6, LVRN, LXN, LY6D, LY6E, LY6G5B, LY6G5C, LY6G6C, LY6G6D, LY6G6F, LY6H, LY6K, LY6L, LY6S, LY75, LY86, LY9, LY96, LYAR, LYG1, LYG2, LYL1, LYN, LYNX1, LYPD1, LYPD2, LYPD3, LYPD4, LYPD5, LYPD6, LYPD6B, LYPD8, LYPLA1, LYPLA2, LYPLAL1, LYRM1, LYRM2, LYRM4, LYRM7, LYRM9, LYSET, LYSMD1, LYSMD2, LYSMD3, LYSMD4, LYST, LYVE1, LYZ, LYZL1, LYZL2
LYZL4, LYZL6, LZIC, LZTFL1, LZTR1, LZTS1, LZTS2, LZTS3, M1AP, M6PR, MAB21L1, MAB21L2, MAB21L3, MAB21L4, MACC1, MACF1, MACIR, MACO1, MACROD1, MACROD2, MACROH2A1, MACROH2A2, MAD1L1, MAD2L1, MAD2L1BP, MAD2L2, MADCAM1, MADD, MAEA, MAEL, MAF, MAF1, MAFA, MAFB, MAFF, MAFG, MAFIP, MAFK, MAG, MAGEA1, MAGEA10, MAGEA11, MAGEA12, MAGEA13P, MAGEA2B, MAGEA3, MAGEA4, MAGEA5P, MAGEA6, MAGEA8
MAGEA9B, MAGEB1, MAGEB10, MAGEB16, MAGEB17, MAGEB18, MAGEB2, MAGEB3, MAGEB4, MAGEB5, MAGEB6, MAGEB6B, MAGEC1, MAGEC2, MAGEC3, MAGED1, MAGED2, MAGED4, MAGEE1, MAGEE2, MAGEF1, MAGEH1, MAGEL2, MAGI1, MAGI2, MAGI3, MAGIX, MAGOH, MAGOHB, MAGT1, MAIP1, MAJIN, MAK, MAK16, MAL, MAL2, MALL, MALRD1, MALSU1, MALT1, MAMDC2, MAMDC4, MAML1, MAML2, MAML3, MAMLD1, MAMSTR, MAN1A1, MAN1A2, MAN1B1
MAN1C1, MAN2A1, MAN2A2, MAN2B1, MAN2B2, MAN2C1, MANBA, MANBAL, MANEA, MANEAL, MANF, MANSC1, MANSC4, MAOA, MAOB, MAP10, MAP1A, MAP1B, MAP1LC3A, MAP1LC3B, MAP1LC3B2, MAP1LC3C, MAP1S, MAP2, MAP2K1, MAP2K2, MAP2K3, MAP2K4, MAP2K5, MAP2K6, MAP2K7, MAP3K1, MAP3K10, MAP3K11, MAP3K12, MAP3K13, MAP3K14, MAP3K15, MAP3K19, MAP3K2, MAP3K20, MAP3K21, MAP3K3, MAP3K4, MAP3K5, MAP3K6, MAP3K7, MAP3K7CL, MAP3K8, MAP3K9
MAP4, MAP4K1, MAP4K2, MAP4K3, MAP4K4, MAP4K5, MAP6, MAP6D1, MAP7, MAP7D1, MAP7D2, MAP7D3, MAP9, MAPDA, MAPK1, MAPK10, MAPK11, MAPK12, MAPK13, MAPK14, MAPK15, MAPK1IP1L, MAPK3, MAPK4, MAPK6, MAPK7, MAPK8, MAPK8IP1, MAPK8IP2, MAPK8IP3, MAPK9, MAPKAP1, MAPKAPK2, MAPKAPK3, MAPKAPK5, MAPKAPK5-AS1, MAPKBP1, MAPRE1, MAPRE2, MAPRE3, MAPT, MARCHF1, MARCHF10, MARCHF11, MARCHF2, MARCHF3, MARCHF4, MARCHF5, MARCHF6, MARCHF6-DT
MARCHF7, MARCHF8, MARCHF9, MARCKS, MARCKSL1, MARCO, MARCOL, MARF1, MARK1, MARK2, MARK3, MARK4, MARS1, MARS2, MARVELD1, MARVELD2, MARVELD3, MAS1, MAS1L, MASP1, MASP2, MAST1, MAST2, MAST3, MAST4, MASTL, MAT1A, MAT2A, MAT2B, MATCAP1, MATCAP2, MATK, MATN1, MATN2, MATN3, MATN4, MATR3, MAU2, MAVS, MAX, MAZ, MB, MB21D2, MBD1, MBD2, MBD3, MBD3L1, MBD3L2, MBD3L2B, MBD3L3
MBD3L4, MBD3L5, MBD4, MBD5, MBD6, MBIP, MBL2, MBLAC1, MBLAC2, MBNL1, MBNL2, MBNL3, MBOAT1, MBOAT2, MBOAT4, MBOAT7, MBP, MBTD1, MBTPS1, MBTPS2, MC1R, MC2R, MC3R, MC4R, MC5R, MCAM, MCAT, MCC, MCCC1, MCCC2, MCCD1, MCEE, MCEMP1, MCF2, MCF2L, MCF2L2, MCFD2, MCHR1, MCHR2, MCIDAS, MCL1, MCM10, MCM2, MCM3, MCM3AP, MCM4, MCM5, MCM6, MCM7, MCM8
MCM9, MCMBP, MCMDC2, MCOLN1, MCOLN2, MCOLN3, MCPH1, MCRIP1, MCRIP2, MCRS1, MCTP1, MCTP2, MCTS1, MCTS2, MCU, MCUB, MCUR1, MDC1, MDFI, MDFIC, MDFIC2, MDGA1, MDGA2, MDH1, MDH1B, MDH2, MDK, MDM1, MDM2, MDM4, MDN1, MDP1, MDS2, ME1, ME2, ME3, MEA1, MEAF6, MEAK7, MECOM, MECP2, MECR, MED1, MED10, MED11, MED12, MED12L, MED13, MED13L, MED14
MED14OS, MED15, MED16, MED17, MED18, MED19, MED20, MED21, MED22, MED23, MED24, MED25, MED26, MED27, MED28, MED29, MED30, MED31, MED4, MED6, MED7, MED8, MED9, MEDAG, MEF2A, MEF2B, MEF2C, MEF2D, MEFV, MEGF10, MEGF11, MEGF6, MEGF8, MEGF9, MEI1, MEI4, MEIG1, MEIKIN, MEIOB, MEIOC, MEIOSIN, MEIS1, MEIS2, MEIS3, MEIS3P1, MEIS3P2, MELK, MELTF, MEMO1, MEN1
MENT, MEOX1, MEOX2, MEP1A, MEP1B, MEPCE, MEPE, MERTK, MESD, MESP1, MESP2, MEST, MET, METAP1, METAP1D, METAP2, METRN, METRNL, METTL1, METTL13, METTL14, METTL15, METTL15P1, METTL16, METTL17, METTL18, METTL21A, METTL21C, METTL21EP, METTL22, METTL23, METTL24, METTL25, METTL25B, METTL26, METTL27, METTL2A, METTL2B, METTL3, METTL4, METTL5, METTL6, METTL8, METTL9, MEX3A, MEX3B, MEX3C, MEX3D, MFAP1, MFAP2
MFAP3, MFAP3L, MFAP4, MFAP5, MFF, MFGE8, MFHAS1, MFI, MFN1, MFN2, MFNG, MFRP, MFSD1, MFSD10, MFSD11, MFSD12, MFSD13A, MFSD14A, MFSD14B, MFSD14CP, MFSD2A, MFSD2B, MFSD3, MFSD4A, MFSD4B, MFSD5, MFSD6, MFSD6L, MFSD8, MFSD9, MGA, MGAM, MGAM2, MGARP, MGAT1, MGAT2, MGAT3, MGAT4A, MGAT4B, MGAT4C, MGAT4D, MGAT5, MGAT5B, MGLL, MGME1, MGMT, MGP, MGRN1, MGST1, MGST2
MGST3, MIA, MIA2, MIA3, MIB1, MIB2, MICA, MICAL1, MICAL2, MICAL3, MICALL1, MICALL2, MICB, MICOS10, MICOS13, MICU1, MICU2, MICU3, MID1, MID1IP1, MID2, MIDEAS, MIDN, MIEF1, MIEF2, MIEN1, MIER1, MIER2, MIER3, MIF, MIF4GD, MIGA1, MIGA2, MIIP, MILR1, MINAR1, MINAR2, MINDY1, MINDY2, MINDY3, MINDY4, MINDY4B, MINK1, MINPP1, MIOS, MIOX, MIP, MIPEP, MIPOL1, MIR1-1HG
MIR155HG, MIR17HG, MIR1915HG, MIR22HG, MIR7-3HG, MIR9-1HG, MIS12, MIS18A, MIS18BP1, MISFA, MISP, MISP3, MITD1, MITF, MIX23, MIXL1, MKI67, MKKS, MKLN1, MKNK1, MKNK2, MKRN1, MKRN2, MKRN2OS, MKRN3, MKRN4P, MKRN9P, MKS1, MKX, MLANA, MLC1, MLDHR, MLEC, MLF1, MLF2, MLH1, MLH3, MLIP, MLKL, MLLT1, MLLT10, MLLT11, MLLT3, MLLT6, MLN, MLNR, MLPH, MLST8, MLX, MLXIP
MLXIPL, MLYCD, MMAA, MMAB, MMACHC, MMADHC, MMD, MMD2, MME, MMEL1, MMGT1, MMP1, MMP10, MMP11, MMP12, MMP13, MMP14, MMP15, MMP16, MMP17, MMP19, MMP2, MMP20, MMP21, MMP23B, MMP24, MMP24OS, MMP25, MMP26, MMP27, MMP28, MMP3, MMP7, MMP8, MMP9, MMRN1, MMRN2, MMS19, MMS22L, MMTAG2, MMUT, MN1, MNAT1, MND1, MNDA, MNS1, MNT, MNX1, MOAP1, MOB1A
MOB1B, MOB2, MOB3A, MOB3B, MOB3C, MOB4, MOBP, MOCOS, MOCS1, MOCS2, MOCS3, MOG, MOGAT1, MOGAT2, MOGAT3, MOGS, MOK, MON1A, MON1B, MON2, MORC1, MORC2, MORC3, MORC4, MORF4L1, MORF4L2, MORN1, MORN2, MORN3, MORN4, MORN5, MOS, MOSMO, MOSPD1, MOSPD2, MOSPD3, MOV10, MOV10L1, MOXD1, MOXD2P, MPC1, MPC1L, MPC2, MPDU1, MPDZ, MPEG1, MPG, MPHOSPH10, MPHOSPH6, MPHOSPH8
MPHOSPH9, MPI, MPIG6B, MPL, MPLKIP, MPND, MPO, MPP1, MPP2, MPP3, MPP4, MPP7, MPPE1, MPPED1, MPPED2, MPRIP, MPST, MPTX1, MPV17, MPV17L, MPV17L2, MPZ, MPZL1, MPZL2, MPZL3, MR1, MRAP, MRAP2, MRAS, MRC1, MRC2, MRE11, MREG, MRFAP1, MRFAP1L1, MRFAP1L2, MRGBP, MRGPRD, MRGPRE, MRGPRF, MRGPRG, MRGPRG-AS1, MRGPRX1, MRGPRX2, MRGPRX3, MRGPRX4, MRI1, MRLN, MRM1, MRM2